Organism: Actinobacillus pleuropneumoniae serovar 7 str. AP76
Source: RegPrecise 3
Regulator type: RNA regulatory element
Size: 5 genes in 2 operons
Method: comparative genomics reconstruction; positions are relative to the first gene's start codon

Regulated operons:
- moaA-moaC-moaD-moaE. Element: TTATCAACAGACTCC... at -175 (score 58). Genes: moaA (APP7_0732): Molybdenum cofactor biosynthesis protein MoaA; moaC (APP7_0733): Molybdenum cofactor biosynthesis protein MoaC; moaD (APP7_0734): Molybdenum cofactor biosynthesis protein MoaD; moaE (APP7_0735): Molybdenum cofactor biosynthesis protein MoaE.
- bisC. Element: TTAACTTACAGGATA... at -189 (score 64). Genes: bisC (APP7_0730): Biotin sulfoxide reductase, Mo2+ dependent.

Regulon: MOCO_RNA_motif regulon
Biological process: Molybdopterin biosynthesis; Molybdenum homeostasis
Effector: Molybdenum
Regulator family: RF01055
Regulog: MOCO_RNA_motif - Pasteurellales
